probable transport protein (PA4334); also called yfeP

Organism: Pseudomonas aeruginosa PAO1
Location: Cytoplasmic Membrane
General function: transport
Specific function: transporter activity

Gene Ontology:
Component: membrane
Function: transporter activity
Process: transport